Siroheme biosynthesis in Salmonella dublin (strain CT_02021853)

Class: Porphyrin-containing compound metabolism

Sub-pathway: precorrin-2 from uroporphyrinogen III
Step 1 of 1: Siroheme synthase, gene cysG (SeD_A3846), UniProt B5FJQ1, EC 2.1.1.107, 1.3.1.76, 4.99.1.4
  uroporphyrinogen III + 2 S-adenosyl-L-methionine = precorrin-2 + 2 S-adenosyl-L-homocysteine + H(+) [RHEA:32459]
  precorrin-2 + NAD(+) = sirohydrochlorin + NADH + 2 H(+) [RHEA:15613]
  siroheme + 2 H(+) = sirohydrochlorin + Fe(2+) [RHEA:24360]
  Evidence for the pathway: by sequence model

Sub-pathway: sirohydrochlorin from precorrin-2
Step 1 of 1: Siroheme synthase, gene cysG (SeD_A3846), UniProt B5FJQ1, EC 2.1.1.107, 1.3.1.76, 4.99.1.4
  uroporphyrinogen III + 2 S-adenosyl-L-methionine = precorrin-2 + 2 S-adenosyl-L-homocysteine + H(+) [RHEA:32459]
  precorrin-2 + NAD(+) = sirohydrochlorin + NADH + 2 H(+) [RHEA:15613]
  siroheme + 2 H(+) = sirohydrochlorin + Fe(2+) [RHEA:24360]
  Function: Multifunctional enzyme that catalyzes the SAM-dependent methylations of uroporphyrinogen III at position C-2 and C-7 to form precorrin-2 via precorrin-1. Then it catalyzes the NAD-dependent ring dehydrogenation of precorrin-2 to yield sirohydrochlorin. Finally, it catalyzes the ferrochelation of sirohydrochlorin to yield siroheme.
  Evidence for the pathway: by sequence model

Sub-pathway: siroheme from sirohydrochlorin
Step 1 of 1: Siroheme synthase, gene cysG (SeD_A3846), UniProt B5FJQ1, EC 2.1.1.107, 1.3.1.76, 4.99.1.4
  uroporphyrinogen III + 2 S-adenosyl-L-methionine = precorrin-2 + 2 S-adenosyl-L-homocysteine + H(+) [RHEA:32459]
  precorrin-2 + NAD(+) = sirohydrochlorin + NADH + 2 H(+) [RHEA:15613]
  siroheme + 2 H(+) = sirohydrochlorin + Fe(2+) [RHEA:24360]
  Evidence for the pathway: by sequence model
